xyloidone
Mus musculus, Comparative Toxicogenomics Database, MeSH C029244

Xyloidone results in decreased expression of mRNA:
- Mapk14 (PMID 36819991)
